MNXR171788: reaction in the MetaNetX namespace

Reaction: hydrogencarbonate (MNXM1094693) [side 1] + selenite (MNXM1157) [side 1] + Zn(2+) (MNXM729215) [side 1] = hydrogencarbonate (MNXM1094693) [side 2] + selenite (MNXM1157) [side 2] + Zn(2+) (MNXM729215) [side 2]
Mass and charge balanced. Transport between compartments.
Compounds:
- hydrogencarbonate (MNXM1094693; chebi:17544), CHO3, charge -1, SMILES [H]OC(=O)[O-]
- selenite (MNXM1157; chebi:18212), O3Se, charge -2, SMILES O=[Se]([O-])[O-]
- Zn(2+) (MNXM729215; chebi:29105), Zn, charge 2, SMILES [Zn+2]

The same reaction in each source database:
- Rhea 62264: selenite(out) + Zn(2+)(out) + hydrogencarbonate(out) = selenite(in) + Zn(2+)(in) + hydrogencarbonate(in)
